Organism: Homo sapiens
Modification: phosphorylation

Substrates and sites (the sources may list a subunit or partner of the modifying enzyme):
ACLY: Ser455 [REACH, SIGNOR, Sparser; PMID 27015560]
AKT1: Thr450 [HPRD, PhosphoSite, SIGNOR, phosphoELM; PMID 18566586]; Ser473 [HPRD, KEA, PhosphoSite, REACH, SIGNOR, Sparser, dbPTM, phosphoELM; PMID 15364915, 15899889, 16221682, 15718470, 19844585, 20489726, 21157483, 21592956, 22272775, 23006971, 23160140, 30205513, 33614606, 14761976, 15047712, 17013611, 20333297, 8978681, 9736715]
AKT1S1: Ser183 [PhosphoSite, REACH, SIGNOR, Sparser; PMID 17517883, 18372248, 26876939, 28978182]; Ser203 [HPRD, PhosphoSite, phosphoELM]; Ser212 [PhosphoSite, SIGNOR; PMID 18372248]; Ser221 [PhosphoSite, REACH, SIGNOR, Sparser; PMID 18372248, 26876939, 28978182]; Ser241 [PhosphoSite]
AMBRA1: Ser52 [PhosphoSite, REACH, SIGNOR, Sparser; PMID 24980959, 23524951]
AMOTL2: Ser759 [PhosphoSite, SIGNOR; PMID 25998128]
ANKRD17: Ser2045 [HPRD, PhosphoSite]; Ser2047 [HPRD, PhosphoSite, phosphoELM]
APBA3: Thr5 [PhosphoSite]; Ser7 [PhosphoSite]
AR: Ser96 [PhosphoSite]
BAG3: Thr285 [HPRD, PhosphoSite, phosphoELM]; Ser289 [HPRD, PhosphoSite, phosphoELM]
DAP: Ser3 [SIGNOR; PMID 20537536]; Ser51 [HPRD, PhosphoSite, SIGNOR, dbPTM, phosphoELM; PMID 20537536, 16602700, 17081983, 18669648]
DEPTOR: Ser265 [HPRD, PhosphoSite]; Ser286 [PhosphoSite, REACH, Sparser; PMID 22017875, 22017877]; Ser293 [PhosphoSite, REACH, RLIMS-P, SIGNOR, Sparser; PMID 22017875, 22017877, 28086984]; Thr295 [PhosphoSite]; Ser299 [PhosphoSite, REACH, SIGNOR, Sparser; PMID 22017875, 22017877, 28086984]
DNM1L: Ser616 [SIGNOR; PMID 34535949]
DNMT1: Ser714 [PhosphoSite]; Ser730 [HPRD, PhosphoSite, phosphoELM]
DUSP10: Ser224 [PhosphoSite]; Ser230 [PhosphoSite]
EEF2K: Tyr69 [SIGNOR; PMID 35513296]; Ser70 [SIGNOR; PMID 35513296]; Ser72 [HPRD, PhosphoSite, SIGNOR, phosphoELM; PMID 35513296]; Ser74 [HPRD, PhosphoSite, SIGNOR, phosphoELM; PMID 35513296]
EIF4EBP1: Thr36 [KEA, REACH, RLIMS-P, SIGNOR, Sparser; PMID 11691836, 17386266, 10405182, 10471835, 12370290, 17510057, 20670887, 23077579, 9405468, 9465032]; Thr37 [HPRD, KEA, PhosphoSite, REACH, SIGNOR, Sparser, dbPTM, phosphoELM; PMID 11777913, 18669648, 19413330, 19651622, 19664995, 20068231, 10364159, 10405182, 10779345, 10942774, 11691836, 12370290, 12665511, 9092573, 9405468, 9465032, 12747827, 16242075, 17717968, 19291795, 20227039, 21190521, 23486913, 23769948, 23972597, 24303063, 24970798, 26572924, 28374905, 18220336, 19690332]; Thr41 [HPRD, PhosphoSite]; Ser44 [HPRD, PhosphoSite]; Thr45 [KEA, REACH, RLIMS-P, SIGNOR, Sparser; PMID 11691836, 17043358, 10405182, 10471835, 17510057, 20670887, 26985829, 9405468, 9465032]; Thr46 [HPRD, KEA, PhosphoSite, REACH, RLIMS-P, SIGNOR, Sparser, dbPTM, phosphoELM; PMID 11777913, 18669648, 19413330, 19651622, 19664995, 20068231, 10364159, 10405182, 10779345, 10942774, 11691836, 12370290, 12665511, 9092573, 9405468, 9465032, 12747827, 15070431, 16242075, 17717968, 19291795, 20227039, 21190521, 23486913, 23769948, 23972597, 24303063, 24970798, 25883264, 26572924, 28374905, 17487921, 18220336, 19690332]; Ser65 [HPRD, KEA, PhosphoSite, REACH, RLIMS-P, SIGNOR, Sparser, phosphoELM; PMID 11777913, 17287340, 18669648, 18767875, 19651622, 19664995, 20068231, 10942774, 11691836, 12105188, 12912989, 17081983, 8083223, 9092573, 9405468, 12747827, 16404421, 17717968, 18283322, 19147279, 19209957, 22873724, 23077579, 23486913, 24205284, 24358826, 26255626, 28272965]; Thr70 [HPRD, KEA, PhosphoSite, RLIMS-P, SIGNOR, Sparser, dbPTM, phosphoELM; PMID 12747827, 17287340, 18669648, 19651622, 19664995, 20068231, 10779345, 10942774, 11691836, 11777913, 12370290, 12665511, 12912989, 17081983, 9092573, 9405468, 15767663, 17717968, 19147279, 22873724, 23486913, 28272965, 30988429, 18220336]; Ser83 [HPRD, KEA, PhosphoSite, SIGNOR, Sparser, phosphoELM; PMID 10779345, 18669648, 9092573, 9405468, 9204908]; Ser101 [HPRD, KEA, PhosphoSite, phosphoELM; PMID 12588975, 12912989]
ELL: Ser309 [HPRD, PhosphoSite, phosphoELM]
ELP1: Ser1174 [PhosphoSite, SIGNOR; PMID 29925953]
ESR1: Ser104 [PhosphoSite]; Ser106 [PhosphoSite]
FBXW8: Ser85 [SIGNOR; PMID 23142081]
GRB10: Ser150 [dbPTM; PMID 15952796, 21659604]; Thr155 [PhosphoSite]; Ser428 [PhosphoSite]; Ser476 [HPRD, PhosphoSite, dbPTM, phosphoELM; PMID 15952796, 21659604]
HSF1: Ser303 [PhosphoSite]; Ser326 [PhosphoSite, REACH, RLIMS-P, Sparser; PMID 22768106, 24384723, 24469056, 24954509, 28415561, 28540808, 29316077, 31614463]
IRS1: Ser307 [REACH, SIGNOR, Sparser; PMID 11287630, 12730242, 15565817, 17875428, 18949383, 21282364, 25973388, 28923280, 29321774, 9335553]; Ser312 [REACH, SIGNOR, Sparser; PMID 11287630, 20863384]; Ser315 [SIGNOR; PMID 11287630]; Ser616 [REACH, SIGNOR; PMID 11287630, 22570710]; Ser636 [KEA, PhosphoSite, REACH, RLIMS-P, SIGNOR, Sparser; PMID 14769130, 11287630, 18949383, 19561084, 22966072, 23172960, 23816396, 24576065, 29496905, 33467535]; Ser639 [KEA, PhosphoSite, REACH, RLIMS-P, SIGNOR; PMID 14769130, 11287630, 17698034, 19561084, 24576065, 33467535]
ISCU: Ser14 [HPRD, PhosphoSite, SIGNOR; PMID 23508953]
JMJD1C: Thr505 [REACH, SIGNOR, Sparser; PMID 32034158]
LARP1: Ser689 [HPRD, PhosphoSite, phosphoELM]; Ser697 [HPRD, PhosphoSite, phosphoELM]; Ser766 [PhosphoSite]; Ser774 [PhosphoSite]
LARP6: Ser348 [PhosphoSite, SIGNOR; PMID 28112218]; Ser409 [PhosphoSite, SIGNOR; PMID 28112218]
MAF1: Ser60 [HPRD, PhosphoSite, SIGNOR, dbPTM, phosphoELM; PMID 20516213, 18669648, 20233713]; Ser68 [HPRD, PhosphoSite, SIGNOR, dbPTM, phosphoELM; PMID 20233713, 20516213, 18669648]; Ser75 [HPRD, PhosphoSite, SIGNOR, dbPTM, phosphoELM; PMID 20233713, 20516213, 20543138, 17081983, 18669648, 19690332]
MAPKAP1: Ser260 [PhosphoSite, REACH, Sparser; PMID 23928304, 25738366, 26779402]
MKNK2: Ser74 [PhosphoSite, SIGNOR; PMID 32170339]
[this protein]: Ser2454 [HPRD, PhosphoSite, RLIMS-P; PMID 20804212]; Thr2473 [PhosphoSite]; Thr2474 [HPRD, PhosphoSite, phosphoELM]; Ser2478 [HPRD, PhosphoSite, phosphoELM]; Ser2481 [HPRD, KEA, PhosphoSite, RLIMS-P, SIGNOR, phosphoELM; PMID 10702316, 18669648, 12935885, 16322256, 19285014, 19834494, 19956839, 20022946, 20459645, 20736160, 21460630, 21763421, 21818401, 21900751, 22242130, 22545721, 22786721, 23007634, 23095638, 23272152, 23421405, 23587222, 24247430, 24628795, 25296981, 25792811, 26071201, 26124292, 26329846, 26656173, 27043084, 27070592]
MYC: Ser62 [PhosphoSite]
MYCN: Ser62 [HPRD, PhosphoSite, phosphoELM]
NRBF2: Ser113 [PhosphoSite, SIGNOR, Sparser; PMID 28059666]; Ser120 [PhosphoSite, SIGNOR, Sparser; PMID 28059666]
OXSR1: Ser339 [HPRD, PhosphoSite, phosphoELM]
PASK: Thr640 [PhosphoSite]; Thr642 [PhosphoSite]; Ser949 [PhosphoSite]; Ser953 [PhosphoSite]; Ser956 [PhosphoSite]
PATL1: Ser179 [HPRD, PhosphoSite, phosphoELM]; Ser184 [HPRD, PhosphoSite, phosphoELM]
PIP4K2C: Ser324 [PhosphoSite, SIGNOR; PMID 25372051]; Ser328 [PhosphoSite, SIGNOR; PMID 25372051]
PKN2: Thr958 [PhosphoSite]
PRKCE: Thr566 [PhosphoSite]; Thr710 [PhosphoSite, SIGNOR; PMID 21806543]; Ser729 [PhosphoSite, REACH, Sparser; PMID 26893192]
PRKN: Ser127 [SIGNOR; PMID 35191952]
RPRD1B: Ser166 [HPRD, PhosphoSite, phosphoELM]
RPS6: Ser235 [PhosphoSite, REACH; PMID 30053103]; Ser236 [PhosphoSite]
RPS6KB1: Thr389 [PhosphoSite]; Thr390 [BEL-Large-Corpus, HPRD, KEA, PhosphoSite, SIGNOR, phosphoELM; PMID 11279232, 18669648, 20068231, 11914378, 12370290, 14560963, 9271440, 9465032, 15212693]; Ser394 [BEL-Large-Corpus, HPRD, KEA, PhosphoSite, REACH, SIGNOR, phosphoELM; PMID 12586835, 18669648, 9271440, 11914378, 14993219, 12782654, 15212693, 20459645, 23486913]; Thr412 [BEL-Large-Corpus, HPRD, KEA, PhosphoSite, REACH, RLIMS-P, SIGNOR, Sparser, phosphoELM; PMID 12604610, 10601311, 11914378, 14560963, 15388791, 15718470, 15809305, 16099428, 9271440, 10567431, 10579915, 12387821, 12782654, 12829246, 12967624, 15212693, 15621776, 15854902, 16286006, 17002884, 17510057, 19302577, 19448694, 19877273, 20169205, 21307646, 21561857, 21602892, 21977024, 21980324, 22472346, 22751450, 22873724, 23029019, 23077579, 23273915, 23342114, 23486913, 24411482, 24795562, 25062042, 25356520, 25486097, 25505994, 26313911, 26652182, 26698305, 26919095, 27856330, 28242756, 28315428, 30250231, 30705751, 30740222, 31195688, 31387554, 31409554, 32695569, 32764535, 33143000, 33311466, 33363046, 34226513, 9465032]; Ser434 [BEL-Large-Corpus, HPRD, KEA, PhosphoSite, SIGNOR, phosphoELM; PMID 11914378, 12586835, 14993219, 15208671, 15809305, 9271440, 12782654, 15212693, 23486913]; Thr444 [BEL-Large-Corpus, KEA, REACH, Sparser; PMID 11914378, 12586835, 17081983, 11940578, 15212693, 18809477, 21790669, 23261705, 30250231]; Ser447 [BEL-Large-Corpus, HPRD, KEA, PhosphoSite, REACH, Sparser, phosphoELM; PMID 11914378, 12586835, 16964243, 17081983, 11940578, 21790669, 30250231]
RPS6KB2: Thr228 [HPRD, KEA, PhosphoSite, SIGNOR; PMID 11733037]; Ser370 [HPRD, KEA, SIGNOR; PMID 11733037]; Thr388 [HPRD, KEA, SIGNOR, phosphoELM; PMID 11733037, 14560963]
RPTOR: Ser855 [SIGNOR; PMID 19864431]; Ser859 [HPRD, PhosphoSite, REACH, RLIMS-P, SIGNOR, Sparser, phosphoELM; PMID 19346248, 19864431, 21981278, 25361081]; Ser863 [HPRD, PhosphoSite, REACH, RLIMS-P, SIGNOR, Sparser, phosphoELM; PMID 19864431, 21179025, 21460630, 21981278, 23272152, 24972320, 25361081, 26159692, 26348909, 27043084, 34136478]
RRAGC: Ser21 [PhosphoSite]; Thr394 [PhosphoSite]
RRM1: Ser631 [PhosphoSite, SIGNOR; PMID 34126361]
RUBCNL: Ser157 [PhosphoSite]
SENP3: Ser25 [PhosphoSite]; Ser26 [PhosphoSite]; Ser139 [PhosphoSite]; Ser141 [PhosphoSite]; Thr142 [PhosphoSite]; Ser143 [PhosphoSite]; Thr145 [PhosphoSite]
SGK1: Ser422 [PhosphoSite, REACH, SIGNOR, Sparser; PMID 18570873, 18925875, 21963429, 21981278, 28106162, 32067528, 32728395]; Ser517 [HPRD, PhosphoSite, phosphoELM]
SLC7A11: Ser26 [PhosphoSite, REACH, SIGNOR, Sparser; PMID 33401748, 28648777]
SOD1: Thr40 [PhosphoSite]
SRRM1: Thr572 [HPRD, PhosphoSite, phosphoELM]; Thr574 [HPRD, PhosphoSite, phosphoELM]
SRRM2: Ser1318 [HPRD, PhosphoSite, phosphoELM]; Ser1326 [HPRD, PhosphoSite, phosphoELM]; Ser1329 [HPRD, PhosphoSite, phosphoELM]
STAT3: Ser727 [NCI-PID, PhosphoSite, REACH, RLIMS-P, SIGNOR, Sparser; PMID 10660304, 12796477, 15522880, 16740698, 18691976, 19997066, 22408571, 23055980, 24423131, 25206479, 26241748, 26573296, 27126953, 27384580, 27521216, 29212252, 29228628, 29588647, 29661831, 30923750, 34543857]
TFEB: Ser122 [PhosphoSite, REACH, RLIMS-P, Sparser; PMID 28055300, 28656016, 31987928, 32662822, 33252196, 35082964]; Ser142 [REACH, RLIMS-P, SIGNOR, Sparser; PMID 22343943, 26076903, 26115100, 29457983, 30120233, 30894069, 31987928, 32662822, 33176151, 33252196, 33674554, 33679452, 34336103, 34769510, 35082964]; Ser211 [PhosphoSite, REACH, SIGNOR, Sparser; PMID 22692423, 24370995, 26115100, 26581862, 27195074, 27268034, 27935061, 28187461, 28552616, 29077002, 29209172, 29457983, 30092616, 30894069, 31987928, 32208437, 32475059, 32622269, 32662822, 33176151, 33252196, 33674554, 34336103, 34769510, 35020443, 35082964]
TRIM28: Ser473 [PhosphoSite]; Ser824 [PhosphoSite, Sparser; PMID 25846574]
UBR4: Ser2932 [PhosphoSite]
ULK1: Ser638 [HPRD, PhosphoSite, REACH, Sparser, phosphoELM; PMID 30093610, 31451213, 31554253]; Ser758 [HPRD, PhosphoSite, REACH, RLIMS-P, SIGNOR, Sparser; PMID 21258367, 21383122, 21841070, 22770472, 22935535, 23136410, 24119841, 24343269, 24358342, 24389528, 24998849, 25026281, 25679763, 25759175, 26118643, 26417067, 26447757, 26589724, 26734992, 26750638, 26844203, 26869683, 26887051, 26906453, 27015562, 27246695, 27259258, 27314664, 27325266, 27334615, 27387347, 27541856, 27617292, 27629080, 27681874, 27731364, 27768524, 27935582, 28146421, 28366635, 28389629, 28464882, 28518135, 28674405, 28706950, 28778992, 28860574, 28987875, 29057166, 29066806, 29381763, 29507183, 29540819, 29631635, 29686608, 29722336, 29752434, 29787772, 29849901, 30093610, 30127742, 30174616, 30311561, 30316042, 30327467, 30349462, 30571927, 30724690, 30729040, 30961637, 31409756, 31438969, 31451213, 31554253, 31691510, 31752345, 31797978, 31835918, 31877367, 31983731, 32093570, 32108411, 32296308, 32326050, 32411003, 32656262, 32681102, 32780724, 32792864, 33020404, 33066678, 33324654, 33717651, 33742137, 33966040, 34238932]
UVRAG: Ser493 [PhosphoSite]; Ser498 [PhosphoSite, REACH, Sparser; PMID 25533187, 26139536]; Ser508 [PhosphoSite]; Ser522 [PhosphoSite]; Ser549 [PhosphoSite]; Ser550 [PhosphoSite, REACH, RLIMS-P, SIGNOR, Sparser; PMID 26139536]; Ser571 [PhosphoSite, REACH, RLIMS-P, SIGNOR, Sparser; PMID 26139536]; Ser582 [PhosphoSite]
WASHC2A: Ser700 [PhosphoSite]; Ser704 [HPRD, PhosphoSite]
WNK1: Ser2032 [PhosphoSite]; Ser2292 [HPRD, PhosphoSite, phosphoELM]
YAP1: Ser436 [PhosphoSite, SIGNOR; PMID 34343821]
ZNF768: Ser139 [HPRD, PhosphoSite, phosphoELM]
ZNRF2: Ser145 [PhosphoSite, RLIMS-P; PMID 27244671]

Enzyme: MTOR
Protein name: Serine/threonine-protein kinase mTOR